Pathway: pyridoxine 5'-phosphate biosynthesis
Organism: Nostoc punctiforme (strain ATCC 29133 / PCC 73102)

Class: Cofactor biosynthesis

Sub-pathway: pyridoxine 5'-phosphate from D-erythrose 4-phosphate
Step 5 of 5: Pyridoxine 5'-phosphate synthase, gene pdxJ (Npun_R3775), UniProt B2J448, EC 2.6.99.2
  3-amino-2-oxopropyl phosphate + 1-deoxy-D-xylulose 5-phosphate = pyridoxine 5'-phosphate + phosphate + 2 H2O + H(+) [RHEA:15265]
  Location: Cytoplasm
  Function: Catalyzes the complicated ring closure reaction between the two acyclic compounds 1-deoxy-D-xylulose-5-phosphate (DXP) and 3-amino-2-oxopropyl phosphate (1-amino-acetone-3-phosphate or AAP) to form pyridoxine 5'-phosphate (PNP) and inorganic phosphate.
  Evidence for the pathway: by sequence model
